A mathematical model (Mus musculus; Clostridioides difficile)

Compartments: Lumen (size 1) FMA:14586; Epithelium (size 4) BTO:0000416; LP (size 0.07) BTO:0002330; MLN (size 1) BTO:0000767

Species
- Cdiff: in Lumen; initial 484
- Commensal_Beneficial: in Lumen; initial 1
- Commensal_Dead: in Lumen; initial 5e+10
- tDC_LP: in Lumen; initial 0; BTO:0002042; BTO:0002330
- tDC_MLN: in Lumen; initial 0; BTO:0002042; BTO:0000767
- Commensal_Harmful: in Lumen; initial 1.5e+10
- N_Lum: in Lumen; initial 0; BTO:0000130; FMA:14586
- E: in Epithelium; initial 1.0525e+06; BTO:0000414
- E_d: in Epithelium; initial 0; BTO:0000414
- iDC_E: in Epithelium; initial 500000; fixed; BTO:0002042; BTO:0000416
- E_i: in Epithelium; initial 0; BTO:0000414
- M_LP: in Epithelium; initial 3250; BTO:0002330; BTO:0000801
- eDC_LP: in LP; initial 0; BTO:0002042; BTO:0002330
- M0: in LP; initial 1.71429e+06; fixed; BTO:0000801
- N_LP: in LP; initial 714286; fixed; BTO:0002330; BTO:0000130
- Th17_LP: in LP; initial 0; BTO:0005655; BTO:0002330
- Th1_LP: in LP; initial 0; BTO:0001678; BTO:0002330
- iTreg_LP: in LP; initial 0; BTO:0004520; BTO:0002330
- eDC_MLN: in MLN; initial 0; BTO:0000767; BTO:0002042
- iTreg_MLN: in MLN; initial 0; BTO:0000767; BTO:0004520
- nT: in MLN; initial 1.2e+07; fixed; BTO:0000782
- Th17_MLN: in MLN; initial 0; BTO:0000767; BTO:0005655
- Th1_MLN: in MLN; initial 0; BTO:0000767; BTO:0001678

Reactions
1. Treg Degradation: iTreg_LP => (nothing)
   modifiers: Cdiff, iTreg_LP
   rate = LP * k1 * iTreg_LP
   with k1 = 0.506989
2. eDC Degradation: eDC_MLN => (nothing)
   modifiers: iTreg_MLN, eDC_MLN
   rate = MLN * k1 * eDC_MLN
   with k1 = 1.72495e-05
3. Th17 Degradation: Th17_LP => (nothing)
   modifiers: iTreg_LP, Th17_LP
   rate = LP * k1 * Th17_LP
   with k1 = 2.39665
4. Th1 Degradation: Th1_LP => (nothing)
   modifiers: iTreg_LP, Commensal_Dead, Th1_LP
   rate = LP * k1 * Th1_LP
   with k1 = 0.995057
5. N Degradation: N_Lum => (nothing)
   modifiers: Commensal_Beneficial (raises the rate), N_Lum
   rate = Lumen * KSA(K, N_Lum, Commensal_Beneficial)
   with K = 2.35933e-07
6. E Damage: E => E_d
   modifiers: N_Lum (raises the rate), Th17_LP (raises the rate), M_LP (raises the rate), E
   rate = Epithelium * Rate_Law_for_E_damage(v, E, k1, N_Lum, k2, Th17_LP, k3, M_LP)
   with v = 1.59921e-06, k1 = 1.1e-05, k2 = 2.33813e-06, k3 = 62.5912
7. eDC Migration: eDC_LP => eDC_MLN
   modifiers: eDC_LP
   rate = k1 * eDC_LP
   with k1 = 10.5
8. eDC Production: iDC_E + Cdiff => eDC_LP
   modifiers: Commensal_Dead, Commensal_Beneficial, Cdiff
   rate = Rate_Law_for_Effector_DC_Production_1(k, Cdiff)
   with k = 0.55
9. Cdiff Death: Cdiff => (nothing)
   modifiers: M_LP, N_Lum, Commensal_Harmful, Cdiff
   rate = Lumen * Rate_Law_for_CD_Lumen_death(K, Cdiff, M_LP, m2, N_Lum, m3, Commensal_Harmful)
   with K = 6.27092e-10, m2 = 594.897, m3 = 0.102703
10. N Activation/Migration: N_LP => N_Lum
   modifiers: Cdiff (raises the rate), E_d (raises the rate), Th17_LP (raises the rate), iTreg_LP (lowers the rate), N_LP
   rate = Rate_Law_for_N_Activation_Migration(v, N_LP, Cdiff, k1, E_d, k2, Th17_LP, k3, iTreg_LP)
   with v = 5.29828e-05, k1 = 0.120935, k2 = 0.171191, k3 = 0.129717
11. Cdiff Growth: Cdiff => 2 Cdiff
   modifiers: Commensal_Harmful (raises the rate), Commensal_Beneficial, Cdiff
   rate = Lumen * KSA(K, Cdiff, Commensal_Harmful)
   with K = 5e-11
12. Treg Migration: iTreg_MLN => iTreg_LP
   modifiers: E_i, iTreg_MLN
   rate = k1 * iTreg_MLN
   with k1 = 5.5
13. Th1 Migration: Th1_MLN => Th1_LP
   modifiers: E_i, Th1_MLN
   rate = k1 * Th1_MLN
   with k1 = 1.459
14. Th17 Plasticity: Th17_LP <=> iTreg_LP
   modifiers: Cdiff (lowers the rate), Th17_LP, iTreg_LP
   rate = LP * Rate_Law_for_Th17plas(k1, Th17_LP, k2, Cdiff, iTreg_LP)
   with k1 = 1.27393, k2 = 0.00204015
15. Th17 Migration: Th17_MLN => Th17_LP
   modifiers: E_i, Th17_MLN
   rate = k1 * Th17_MLN
   with k1 = 2.50454
16. E Inflame: E => E_i
   modifiers: Cdiff (raises the rate), E
   rate = Epithelium * KSA(K, E, Cdiff)
   with K = 0.00017108
17. E_i Damage: E_i => E_d
   modifiers: N_Lum (raises the rate), Th17_LP (raises the rate), M_LP (raises the rate), E_i
   rate = Epithelium * Rate_Law_for_E_damage(v, E_i, k1, N_Lum, k2, Th17_LP, k3, M_LP)
   with v = 0.065, k1 = 0.006, k2 = 0.0106698, k3 = 1.16013e-06
18. M Activation: M0 => M_LP
   modifiers: Th17_LP (raises the rate), Cdiff (raises the rate), iTreg_LP (lowers the rate), M0
   rate = Rate_Law_for_M_Activation(K, M0, e1, Th17_LP, Cdiff, e2, iTreg_LP)
   with K = 4.5e-05, e1 = 2, e2 = 0.0923086
19. M Death: M_LP => (nothing)
   modifiers: iTreg_LP, M_LP
   rate = Epithelium * k1 * M_LP
   with k1 = 20
20. Commensal Regrowth: Commensal_Beneficial <=> Commensal_Dead
   modifiers: N_Lum, E_i, Commensal_Beneficial, Commensal_Dead
   rate = Lumen * Rate_Law_for_Commensal_Regrowth(k1, Commensal_Beneficial, N_Lum, E_i, k2, Commensal_Dead)
   with k1 = 4.5e-10, k2 = 0.156287
21. E Heal: E_d => E
   modifiers: E_d
   rate = Epithelium * k1 * E_d
   with k1 = 4000
22. tDC Production: iDC_E + Cdiff => tDC_LP
   modifiers: Commensal_Beneficial, Commensal_Dead, E (raises the rate), E_i (lowers the rate), Cdiff
   rate = Rate_Law_for_tDC_Production(K, Cdiff, k1, Commensal_Beneficial, Commensal_Dead, k2, E, E_i)
   with K = 0.0002, k1 = 559.297, k2 = 26.8747
23. tDC Migration: tDC_LP => tDC_MLN
   modifiers: tDC_LP
   rate = Lumen * k1 * tDC_LP
   with k1 = 3.65
24. tDC Degradation: tDC_MLN => (nothing)
   modifiers: iTreg_MLN, tDC_MLN
   rate = Lumen * Rate_Law_for_Effector_DC_Production_1(k, tDC_MLN)
   with k = 0.00095
25. Th17 Differentiation: eDC_MLN => Th17_MLN
   modifiers: eDC_MLN
   rate = MLN * k1 * eDC_MLN
   with k1 = 2255.8
26. Th1 Differentiation: eDC_MLN => Th1_MLN
   modifiers: Commensal_Dead (raises the rate), Commensal_Beneficial (lowers the rate), E (lowers the rate), eDC_MLN
   rate = MLN * Rate_Law_for_eDC(K, eDC_MLN, Commensal_Dead, Commensal_Beneficial, k2, E, k1)
   with K = 0.0430096, k2 = 9.65568e-05, k1 = 0.0648416
27. Treg Differentiation: tDC_MLN => iTreg_MLN
   modifiers: tDC_MLN
   rate = k1 * tDC_MLN
   with k1 = 53.9131
28. Commensal Harmful Death: Commensal_Harmful => (nothing)
   modifiers: N_LP (raises the rate), E_i (raises the rate), Commensal_Harmful
   rate = Lumen * Rate_Law_for_Commensal_Harmful_Death_1(K, Commensal_Harmful, N_LP, A1, E_i, A2)
   with K = 2.33225e-05, A1 = 0.00478, A2 = 0.18
29. Commensal Death: Commensal_Dead => (nothing)
   modifiers: Commensal_Dead
   rate = Lumen * k1 * Commensal_Dead
   with k1 = 0.0933277
30. E_i Natural Death: E_i => E_d
   modifiers: E_i
   rate = Epithelium * k1 * E_i
   with k1 = 2.5

Functions
- KSA(K, S, A) = K * S * A
- Rate_Law_for_E_damage(v, S, k1, a1, k2, a2, k3, a3) = v * S * (k1 * a1 + k2 * a2 + k3 * a3)
- Rate_Law_for_Th17plas(k1, s, k2, m2, p) = k1 * s - k2 * m2 * p
- Rate_Law_for_Effector_DC_Production_1(k, S) = k * S
- Rate_Law_for_eDC(K, S, M1, M2, k2, M3, k1) = K * S * M1 / (k1 * M2 + k2 * M3)
- Rate_Law_for_CD_Lumen_death(K, S, A1, m2, A2, m3, A3) = K * S * (A1 + m2 * A2 - m3 * A3)
- Rate_Law_for_tDC_Production(K, S, k1, M1, M2, k2, M3, M4) = K * S * (k1 * M1 / M2 + k2 * M3 / (M4 + 100))
- Rate_Law_for_M_Activation(K, S, e1, A1, A2, e2, I1) = K * S * (e1 * A1 + A2 - e2 * I1)
- Rate_Law_for_N_Activation_Migration(v, S, m, k1, A1, k2, A2, k3, I1) = v * S * (m * (k1 * A1 + k2 * A2) - k3 * I1)
- Rate_Law_for_Commensal_Regrowth(k1, S, m1, m2, k2, P) = k1 * S * m1 * m2 - k2 * P
- Rate_Law_for_Commensal_Harmful_Death_1(K, S, m1, A1, m2, A2) = K * S * (m1 * A1 + m2 * A2)

This is Leber2015 - Mucosal immunity and gut microbiome interaction during C. difficile infection (BioModels BIOMD0000000583).

Organism: Mus musculus; Clostridioides difficile
Publication: PMID 26230099
Annotated as: GO:0030383, GO:0006955

Leber2015 - Mucosal immunity and gut microbiome interaction during C. difficile infection
This model is described in the article:
Systems Modeling of Interactions between Mucosal Immunity and the Gut Microbiome during Clostridium difficile Infection.
Leber A, Viladomiu M, Hontecillas R, Abedi V, Philipson C, Hoops S, Howard B, Bassaganya-Riera J.
PLoS ONE 2015; 10(7): e0134849
Abstract:
Clostridium difficile infections are associated with the use of broad-spectrum antibiotics and result in an exuberant inflammatory response, leading to nosocomial diarrhea, colitis and even death. To better understand the dynamics of mucosal immunity during C. difficile infection from initiation through expansion to resolution, we built a computational model of the mucosal immune response to the bacterium. The model was calibrated using data from a mouse model of C. difficile infection. The model demonstrates a crucial role of T helper 17 (Th17) effector responses in the colonic lamina propria and luminal commensal bacteria populations in the clearance of C. difficile and colonic pathology, whereas regulatory T (Treg) cells responses are associated with the recovery phase. In addition, the production of anti-microbial peptides by inflamed epithelial cells and activated neutrophils in response to C. difficile infection inhibit the re-growth of beneficial commensal bacterial species. Computational simulations suggest that the removal of neutrophil and epithelial cell derived anti-microbial inhibitions, separately and together, on commensal bacterial regrowth promote recovery and minimize colonic inflammatory pathology. Simulation results predict a decrease in colonic inflammatory markers, such as neutrophilic influx and Th17 cells in the colonic lamina propria, and length of infection with accelerated commensal bacteria re-growth through altered anti-microbial inhibition. Computational modeling provides novel insights on the therapeutic value of repopulating the colonic microbiome and inducing regulatory mucosal immune responses during C. difficile infection. Thus, modeling mucosal immunity-gut microbiota interactions has the potential to guide the development of targeted fecal transplantation therapies in the context of precision medicine interventions.